RHEA:18665: 3-phosphoglyceroyl-phosphate--polyphosphate phosphotransferase

Enzyme classification: EC 2.7.4.17, 3-phosphoglyceroyl-phosphate--polyphosphate phosphotransferase
Equation: [phosphate](n) + (2R)-3-phospho-glyceroyl phosphate = [phosphate](n+1) + (2R)-3-phosphoglycerate
Left side:
- [phosphate](n): POLYMER:9859; formula HO(O3P)n, charge (-1)(-1)n; polymer of CHEBI:16838
- (2R)-3-phospho-glyceroyl phosphate [3-phosphonato-D-glyceroyl phosphate(4−)]: CHEBI:57604; formula C3H4O10P2, charge -4; SMILES O=C(OP(=O)([O-])[O-])[C@H](O)COP(=O)([O-])[O-]
Right side:
- [phosphate](n+1): POLYMER:14280; formula HO(O3P)n+1, charge (-1)(-1)n+1; polymer of CHEBI:16838
- (2R)-3-phosphoglycerate [3-phosphonato-D-glycerate(3−)]: CHEBI:58272; formula C3H4O7P, charge -3; SMILES O=C([O-])[C@H](O)COP(=O)([O-])[O-]
Status: approved, chemically balanced.
Gene Ontology function: GO:0047335 3-phosphoglyceroyl-phosphate-polyphosphate phosphotransferase activity
Cross-references: MetaCyc 2.7.4.17-RXN; KEGG R02188
Comment: Published in: Kulaev, I.S. and Bobyk, M.A. Detection of a new enzyme in Neurospora crassa - 1,3-diphosphoglycerate:polyphosphatephosphotransferase. Biochemistry (Mosc) 36 (1971) 356–359. Kulaev, I.S., Bobyk, M.A., Nikolaev, N.N., Sergeev, N.S. and Uryson, S.O. Polyphosphate synthesizing enzymes in some fungi and bacteria. Biochemistry (Mosc) 36 (1971) 791–796.
